Category: Autoimmune Lymphoproliferative Syndrome, Type I, Autosomal Recessive
Organism: Homo sapiens
Source: DisGeNet, disease

Members (2):
- FAS, FASLG